Pathway: coenzyme A biosynthesis
Organism: Helicobacter pylori (strain J99 / ATCC 700824) (Campylobacter pylori J99)

Class: Cofactor biosynthesis

Sub-pathway: CoA from (R)-pantothenate
Step 1 of 5: Type III pantothenate kinase, gene coaX (jhp_0796), UniProt Q9ZKY6, EC 2.7.1.33
  (R)-pantothenate + ATP = (R)-4'-phosphopantothenate + ADP + H(+) [RHEA:16373]
  Cofactors: NH4(+), K(+)
  Location: Cytoplasm
  Function: Catalyzes the phosphorylation of pantothenate (Pan), the first step in CoA biosynthesis.
  Evidence for the pathway: by sequence model
Step 4 of 5: Phosphopantetheine adenylyltransferase, gene coaD (jhp_1368), UniProt Q9ZJE4, EC 2.7.7.3
  (R)-4'-phosphopantetheine + ATP + H(+) = 3'-dephospho-CoA + diphosphate [RHEA:19801]
  Cofactors: Mg(2+)
  Location: Cytoplasm
  Evidence for the pathway: by sequence model
Step 5 of 5: Dephospho-CoA kinase, gene coaE (jhp_0770), UniProt Q9ZL12, EC 2.7.1.24
  3'-dephospho-CoA + ATP = ADP + CoA + H(+) [RHEA:18245]
  Location: Cytoplasm
  Evidence for the pathway: by sequence model
